Curated chemical-gene interactions, Comparative Toxicogenomics Database (part 21 of 24)
Organism: Homo sapiens

- [NOG protein co-treated with the compound co-treated with dorsomorphin co-treated with 4-(5-benzo(1,3)dioxol-5-yl-4-pyridin-2-yl-1H-imidazol-2-yl)benzamide] results in increased expression of PLAGL1 mRNA (PMID 27188386)
- [NOG protein co-treated with the compound co-treated with dorsomorphin co-treated with 4-(5-benzo(1,3)dioxol-5-yl-4-pyridin-2-yl-1H-imidazol-2-yl)benzamide] results in increased expression of PLAT mRNA (PMID 27188386)
- [NOG protein co-treated with the compound co-treated with dorsomorphin co-treated with 4-(5-benzo(1,3)dioxol-5-yl-4-pyridin-2-yl-1H-imidazol-2-yl)benzamide] results in increased expression of PLAU mRNA (PMID 27188386)
- [NOG protein co-treated with the compound co-treated with dorsomorphin co-treated with 4-(5-benzo(1,3)dioxol-5-yl-4-pyridin-2-yl-1H-imidazol-2-yl)benzamide] results in increased expression of PLCE1 mRNA (PMID 27188386)
- [NOG protein co-treated with the compound co-treated with dorsomorphin co-treated with 4-(5-benzo(1,3)dioxol-5-yl-4-pyridin-2-yl-1H-imidazol-2-yl)benzamide] results in increased expression of PLCXD3 mRNA (PMID 27188386)
- [NOG protein co-treated with the compound co-treated with dorsomorphin co-treated with 4-(5-benzo(1,3)dioxol-5-yl-4-pyridin-2-yl-1H-imidazol-2-yl)benzamide] results in increased expression of PLD1 mRNA (PMID 27188386)
- [NOG protein co-treated with the compound co-treated with dorsomorphin co-treated with 4-(5-benzo(1,3)dioxol-5-yl-4-pyridin-2-yl-1H-imidazol-2-yl)benzamide] results in increased expression of PLD3 mRNA (PMID 27188386)
- [NOG protein co-treated with the compound co-treated with dorsomorphin co-treated with 4-(5-benzo(1,3)dioxol-5-yl-4-pyridin-2-yl-1H-imidazol-2-yl)benzamide] results in increased expression of PLEKHA2 mRNA (PMID 27188386)
- [NOG protein co-treated with the compound co-treated with dorsomorphin co-treated with 4-(5-benzo(1,3)dioxol-5-yl-4-pyridin-2-yl-1H-imidazol-2-yl)benzamide] results in increased expression of PLEKHA8 mRNA (PMID 27188386)
- [NOG protein co-treated with the compound co-treated with dorsomorphin co-treated with 4-(5-benzo(1,3)dioxol-5-yl-4-pyridin-2-yl-1H-imidazol-2-yl)benzamide] results in increased expression of PLEKHG1 mRNA (PMID 27188386)
- [NOG protein co-treated with the compound co-treated with dorsomorphin co-treated with 4-(5-benzo(1,3)dioxol-5-yl-4-pyridin-2-yl-1H-imidazol-2-yl)benzamide] results in increased expression of PLK2 mRNA (PMID 27188386)
- [NOG protein co-treated with the compound co-treated with dorsomorphin co-treated with 4-(5-benzo(1,3)dioxol-5-yl-4-pyridin-2-yl-1H-imidazol-2-yl)benzamide] results in increased expression of PLOD2 mRNA (PMID 27188386)
- [NOG protein co-treated with the compound co-treated with dorsomorphin co-treated with 4-(5-benzo(1,3)dioxol-5-yl-4-pyridin-2-yl-1H-imidazol-2-yl)benzamide] results in increased expression of PLS3 mRNA (PMID 27188386)
- [NOG protein co-treated with the compound co-treated with dorsomorphin co-treated with 4-(5-benzo(1,3)dioxol-5-yl-4-pyridin-2-yl-1H-imidazol-2-yl)benzamide] results in increased expression of PLSCR1 mRNA (PMID 27188386)
- [NOG protein co-treated with the compound co-treated with dorsomorphin co-treated with 4-(5-benzo(1,3)dioxol-5-yl-4-pyridin-2-yl-1H-imidazol-2-yl)benzamide] results in increased expression of PLXNA2 mRNA (PMID 27188386)
- [NOG protein co-treated with the compound co-treated with dorsomorphin co-treated with 4-(5-benzo(1,3)dioxol-5-yl-4-pyridin-2-yl-1H-imidazol-2-yl)benzamide] results in increased expression of PMAIP1 mRNA (PMID 27188386)
- [NOG protein co-treated with the compound co-treated with dorsomorphin co-treated with 4-(5-benzo(1,3)dioxol-5-yl-4-pyridin-2-yl-1H-imidazol-2-yl)benzamide] results in increased expression of PML mRNA (PMID 27188386)
- [NOG protein co-treated with the compound co-treated with dorsomorphin co-treated with 4-(5-benzo(1,3)dioxol-5-yl-4-pyridin-2-yl-1H-imidazol-2-yl)benzamide] results in increased expression of POLH mRNA (PMID 27188386)
- [NOG protein co-treated with the compound co-treated with dorsomorphin co-treated with 4-(5-benzo(1,3)dioxol-5-yl-4-pyridin-2-yl-1H-imidazol-2-yl)benzamide] results in increased expression of POSTN mRNA (PMID 27188386)
- [NOG protein co-treated with the compound co-treated with dorsomorphin co-treated with 4-(5-benzo(1,3)dioxol-5-yl-4-pyridin-2-yl-1H-imidazol-2-yl)benzamide] results in increased expression of PPARA mRNA (PMID 27188386)
- [NOG protein co-treated with the compound co-treated with dorsomorphin co-treated with 4-(5-benzo(1,3)dioxol-5-yl-4-pyridin-2-yl-1H-imidazol-2-yl)benzamide] results in increased expression of PPARGC1A mRNA (PMID 27188386)
- [NOG protein co-treated with the compound co-treated with dorsomorphin co-treated with 4-(5-benzo(1,3)dioxol-5-yl-4-pyridin-2-yl-1H-imidazol-2-yl)benzamide] results in increased expression of PPFIBP2 mRNA (PMID 27188386)
- [NOG protein co-treated with the compound co-treated with dorsomorphin co-treated with 4-(5-benzo(1,3)dioxol-5-yl-4-pyridin-2-yl-1H-imidazol-2-yl)benzamide] results in increased expression of PPIB mRNA (PMID 27188386)
- [NOG protein co-treated with the compound co-treated with dorsomorphin co-treated with 4-(5-benzo(1,3)dioxol-5-yl-4-pyridin-2-yl-1H-imidazol-2-yl)benzamide] results in increased expression of PPIC mRNA (PMID 27188386)
- [NOG protein co-treated with the compound co-treated with dorsomorphin co-treated with 4-(5-benzo(1,3)dioxol-5-yl-4-pyridin-2-yl-1H-imidazol-2-yl)benzamide] results in increased expression of PPL mRNA (PMID 27188386)
- [NOG protein co-treated with the compound co-treated with dorsomorphin co-treated with 4-(5-benzo(1,3)dioxol-5-yl-4-pyridin-2-yl-1H-imidazol-2-yl)benzamide] results in increased expression of PPM1D mRNA (PMID 27188386)
- [NOG protein co-treated with the compound co-treated with dorsomorphin co-treated with 4-(5-benzo(1,3)dioxol-5-yl-4-pyridin-2-yl-1H-imidazol-2-yl)benzamide] results in increased expression of PPM1H mRNA (PMID 27188386)
- [NOG protein co-treated with the compound co-treated with dorsomorphin co-treated with 4-(5-benzo(1,3)dioxol-5-yl-4-pyridin-2-yl-1H-imidazol-2-yl)benzamide] results in increased expression of PPM1K mRNA (PMID 27188386)
- [NOG protein co-treated with the compound co-treated with dorsomorphin co-treated with 4-(5-benzo(1,3)dioxol-5-yl-4-pyridin-2-yl-1H-imidazol-2-yl)benzamide] results in increased expression of PPME1 mRNA (PMID 27188386)
- [NOG protein co-treated with the compound co-treated with dorsomorphin co-treated with 4-(5-benzo(1,3)dioxol-5-yl-4-pyridin-2-yl-1H-imidazol-2-yl)benzamide] results in increased expression of PPP1R15A mRNA (PMID 27188386)
- [NOG protein co-treated with the compound co-treated with dorsomorphin co-treated with 4-(5-benzo(1,3)dioxol-5-yl-4-pyridin-2-yl-1H-imidazol-2-yl)benzamide] results in increased expression of PPP1R3D mRNA (PMID 27188386)
- [NOG protein co-treated with the compound co-treated with dorsomorphin co-treated with 4-(5-benzo(1,3)dioxol-5-yl-4-pyridin-2-yl-1H-imidazol-2-yl)benzamide] results in increased expression of PPP3CC mRNA (PMID 27188386)
- [NOG protein co-treated with the compound co-treated with dorsomorphin co-treated with 4-(5-benzo(1,3)dioxol-5-yl-4-pyridin-2-yl-1H-imidazol-2-yl)benzamide] results in increased expression of PRAG1 mRNA (PMID 27188386)
- [NOG protein co-treated with the compound co-treated with dorsomorphin co-treated with 4-(5-benzo(1,3)dioxol-5-yl-4-pyridin-2-yl-1H-imidazol-2-yl)benzamide] results in increased expression of PRDM1 mRNA (PMID 27188386)
- [NOG protein co-treated with the compound co-treated with dorsomorphin co-treated with 4-(5-benzo(1,3)dioxol-5-yl-4-pyridin-2-yl-1H-imidazol-2-yl)benzamide] results in increased expression of PRDX1 mRNA (PMID 27188386)
- [NOG protein co-treated with the compound co-treated with dorsomorphin co-treated with 4-(5-benzo(1,3)dioxol-5-yl-4-pyridin-2-yl-1H-imidazol-2-yl)benzamide] results in increased expression of PRICKLE1 mRNA (PMID 27188386)
- [NOG protein co-treated with the compound co-treated with dorsomorphin co-treated with 4-(5-benzo(1,3)dioxol-5-yl-4-pyridin-2-yl-1H-imidazol-2-yl)benzamide] results in increased expression of PRICKLE2 mRNA (PMID 27188386)
- [NOG protein co-treated with the compound co-treated with dorsomorphin co-treated with 4-(5-benzo(1,3)dioxol-5-yl-4-pyridin-2-yl-1H-imidazol-2-yl)benzamide] results in increased expression of PRKACA mRNA (PMID 27188386)
- [NOG protein co-treated with the compound co-treated with dorsomorphin co-treated with 4-(5-benzo(1,3)dioxol-5-yl-4-pyridin-2-yl-1H-imidazol-2-yl)benzamide] results in increased expression of PRKAG2 mRNA (PMID 27188386)
- [NOG protein co-treated with the compound co-treated with dorsomorphin co-treated with 4-(5-benzo(1,3)dioxol-5-yl-4-pyridin-2-yl-1H-imidazol-2-yl)benzamide] results in increased expression of PRKCA mRNA (PMID 27188386)
- [NOG protein co-treated with the compound co-treated with dorsomorphin co-treated with 4-(5-benzo(1,3)dioxol-5-yl-4-pyridin-2-yl-1H-imidazol-2-yl)benzamide] results in increased expression of PRKCH mRNA (PMID 27188386)
- [NOG protein co-treated with the compound co-treated with dorsomorphin co-treated with 4-(5-benzo(1,3)dioxol-5-yl-4-pyridin-2-yl-1H-imidazol-2-yl)benzamide] results in increased expression of PRKXP1 mRNA (PMID 27188386)
- [NOG protein co-treated with the compound co-treated with dorsomorphin co-treated with 4-(5-benzo(1,3)dioxol-5-yl-4-pyridin-2-yl-1H-imidazol-2-yl)benzamide] results in increased expression of PRNP mRNA (PMID 27188386)
- [NOG protein co-treated with the compound co-treated with dorsomorphin co-treated with 4-(5-benzo(1,3)dioxol-5-yl-4-pyridin-2-yl-1H-imidazol-2-yl)benzamide] results in increased expression of PROC mRNA (PMID 27188386)
- [NOG protein co-treated with the compound co-treated with dorsomorphin co-treated with 4-(5-benzo(1,3)dioxol-5-yl-4-pyridin-2-yl-1H-imidazol-2-yl)benzamide] results in increased expression of PROM1 mRNA (PMID 27188386)
- [NOG protein co-treated with the compound co-treated with dorsomorphin co-treated with 4-(5-benzo(1,3)dioxol-5-yl-4-pyridin-2-yl-1H-imidazol-2-yl)benzamide] results in increased expression of PROS1 mRNA (PMID 27188386)
- [NOG protein co-treated with the compound co-treated with dorsomorphin co-treated with 4-(5-benzo(1,3)dioxol-5-yl-4-pyridin-2-yl-1H-imidazol-2-yl)benzamide] results in increased expression of PROSER2 mRNA (PMID 27188386)
- [NOG protein co-treated with the compound co-treated with dorsomorphin co-treated with 4-(5-benzo(1,3)dioxol-5-yl-4-pyridin-2-yl-1H-imidazol-2-yl)benzamide] results in increased expression of PROX1 mRNA (PMID 27188386)
- [NOG protein co-treated with the compound co-treated with dorsomorphin co-treated with 4-(5-benzo(1,3)dioxol-5-yl-4-pyridin-2-yl-1H-imidazol-2-yl)benzamide] results in increased expression of PRPF18 mRNA (PMID 27188386)
- [NOG protein co-treated with the compound co-treated with dorsomorphin co-treated with 4-(5-benzo(1,3)dioxol-5-yl-4-pyridin-2-yl-1H-imidazol-2-yl)benzamide] results in increased expression of PRR16 mRNA (PMID 27188386)
- [NOG protein co-treated with the compound co-treated with dorsomorphin co-treated with 4-(5-benzo(1,3)dioxol-5-yl-4-pyridin-2-yl-1H-imidazol-2-yl)benzamide] results in increased expression of PRRG1 mRNA (PMID 27188386)
- [NOG protein co-treated with the compound co-treated with dorsomorphin co-treated with 4-(5-benzo(1,3)dioxol-5-yl-4-pyridin-2-yl-1H-imidazol-2-yl)benzamide] results in increased expression of PRSS12 mRNA (PMID 27188386)
- [NOG protein co-treated with the compound co-treated with dorsomorphin co-treated with 4-(5-benzo(1,3)dioxol-5-yl-4-pyridin-2-yl-1H-imidazol-2-yl)benzamide] results in increased expression of PRSS2 mRNA (PMID 27188386)
- [NOG protein co-treated with the compound co-treated with dorsomorphin co-treated with 4-(5-benzo(1,3)dioxol-5-yl-4-pyridin-2-yl-1H-imidazol-2-yl)benzamide] results in increased expression of PRSS8 mRNA (PMID 27188386)
- [NOG protein co-treated with the compound co-treated with dorsomorphin co-treated with 4-(5-benzo(1,3)dioxol-5-yl-4-pyridin-2-yl-1H-imidazol-2-yl)benzamide] results in increased expression of PSMD7 mRNA (PMID 27188386)
- [NOG protein co-treated with the compound co-treated with dorsomorphin co-treated with 4-(5-benzo(1,3)dioxol-5-yl-4-pyridin-2-yl-1H-imidazol-2-yl)benzamide] results in increased expression of PSME4 mRNA (PMID 27188386)
- [NOG protein co-treated with the compound co-treated with dorsomorphin co-treated with 4-(5-benzo(1,3)dioxol-5-yl-4-pyridin-2-yl-1H-imidazol-2-yl)benzamide] results in increased expression of PSMG4 mRNA (PMID 27188386)
- [NOG protein co-treated with the compound co-treated with dorsomorphin co-treated with 4-(5-benzo(1,3)dioxol-5-yl-4-pyridin-2-yl-1H-imidazol-2-yl)benzamide] results in increased expression of PSTPIP2 mRNA (PMID 27188386)
- [NOG protein co-treated with the compound co-treated with dorsomorphin co-treated with 4-(5-benzo(1,3)dioxol-5-yl-4-pyridin-2-yl-1H-imidazol-2-yl)benzamide] results in increased expression of PTAR1 mRNA (PMID 27188386)
- [NOG protein co-treated with the compound co-treated with dorsomorphin co-treated with 4-(5-benzo(1,3)dioxol-5-yl-4-pyridin-2-yl-1H-imidazol-2-yl)benzamide] results in increased expression of PTCHD4 mRNA (PMID 27188386)
- [NOG protein co-treated with the compound co-treated with dorsomorphin co-treated with 4-(5-benzo(1,3)dioxol-5-yl-4-pyridin-2-yl-1H-imidazol-2-yl)benzamide] results in increased expression of PTGER4 mRNA (PMID 27188386)
- [NOG protein co-treated with the compound co-treated with dorsomorphin co-treated with 4-(5-benzo(1,3)dioxol-5-yl-4-pyridin-2-yl-1H-imidazol-2-yl)benzamide] results in increased expression of PTGR1 mRNA (PMID 27188386)
- [NOG protein co-treated with the compound co-treated with dorsomorphin co-treated with 4-(5-benzo(1,3)dioxol-5-yl-4-pyridin-2-yl-1H-imidazol-2-yl)benzamide] results in increased expression of PTPRE mRNA (PMID 27188386)
- [NOG protein co-treated with the compound co-treated with dorsomorphin co-treated with 4-(5-benzo(1,3)dioxol-5-yl-4-pyridin-2-yl-1H-imidazol-2-yl)benzamide] results in increased expression of PTPRM mRNA (PMID 27188386)
- [NOG protein co-treated with the compound co-treated with dorsomorphin co-treated with 4-(5-benzo(1,3)dioxol-5-yl-4-pyridin-2-yl-1H-imidazol-2-yl)benzamide] results in increased expression of PVT1 mRNA (PMID 27188386)
- [NOG protein co-treated with the compound co-treated with dorsomorphin co-treated with 4-(5-benzo(1,3)dioxol-5-yl-4-pyridin-2-yl-1H-imidazol-2-yl)benzamide] results in increased expression of PWWP2B mRNA (PMID 27188386)
- [NOG protein co-treated with the compound co-treated with dorsomorphin co-treated with 4-(5-benzo(1,3)dioxol-5-yl-4-pyridin-2-yl-1H-imidazol-2-yl)benzamide] results in increased expression of PWWP3B mRNA (PMID 27188386)
- [NOG protein co-treated with the compound co-treated with dorsomorphin co-treated with 4-(5-benzo(1,3)dioxol-5-yl-4-pyridin-2-yl-1H-imidazol-2-yl)benzamide] results in increased expression of PXDC1 mRNA (PMID 27188386)
- [NOG protein co-treated with the compound co-treated with dorsomorphin co-treated with 4-(5-benzo(1,3)dioxol-5-yl-4-pyridin-2-yl-1H-imidazol-2-yl)benzamide] results in increased expression of PXN mRNA (PMID 27188386)
- [NOG protein co-treated with the compound co-treated with dorsomorphin co-treated with 4-(5-benzo(1,3)dioxol-5-yl-4-pyridin-2-yl-1H-imidazol-2-yl)benzamide] results in increased expression of PYCARD mRNA (PMID 27188386)
- [NOG protein co-treated with the compound co-treated with dorsomorphin co-treated with 4-(5-benzo(1,3)dioxol-5-yl-4-pyridin-2-yl-1H-imidazol-2-yl)benzamide] results in increased expression of PYROXD1 mRNA (PMID 27188386)
- [NOG protein co-treated with the compound co-treated with dorsomorphin co-treated with 4-(5-benzo(1,3)dioxol-5-yl-4-pyridin-2-yl-1H-imidazol-2-yl)benzamide] results in increased expression of QKI mRNA (PMID 27188386)
- [NOG protein co-treated with the compound co-treated with dorsomorphin co-treated with 4-(5-benzo(1,3)dioxol-5-yl-4-pyridin-2-yl-1H-imidazol-2-yl)benzamide] results in increased expression of QRFPR mRNA (PMID 27188386)
- [NOG protein co-treated with the compound co-treated with dorsomorphin co-treated with 4-(5-benzo(1,3)dioxol-5-yl-4-pyridin-2-yl-1H-imidazol-2-yl)benzamide] results in increased expression of RAB11FIP1 mRNA (PMID 27188386)
- [NOG protein co-treated with the compound co-treated with dorsomorphin co-treated with 4-(5-benzo(1,3)dioxol-5-yl-4-pyridin-2-yl-1H-imidazol-2-yl)benzamide] results in increased expression of RAB13 mRNA (PMID 27188386)
- [NOG protein co-treated with the compound co-treated with dorsomorphin co-treated with 4-(5-benzo(1,3)dioxol-5-yl-4-pyridin-2-yl-1H-imidazol-2-yl)benzamide] results in increased expression of RAB17 mRNA (PMID 27188386)
- [NOG protein co-treated with the compound co-treated with dorsomorphin co-treated with 4-(5-benzo(1,3)dioxol-5-yl-4-pyridin-2-yl-1H-imidazol-2-yl)benzamide] results in increased expression of RAB18 mRNA (PMID 27188386)
- [NOG protein co-treated with the compound co-treated with dorsomorphin co-treated with 4-(5-benzo(1,3)dioxol-5-yl-4-pyridin-2-yl-1H-imidazol-2-yl)benzamide] results in increased expression of RAB20 mRNA (PMID 27188386)
- [NOG protein co-treated with the compound co-treated with dorsomorphin co-treated with 4-(5-benzo(1,3)dioxol-5-yl-4-pyridin-2-yl-1H-imidazol-2-yl)benzamide] results in increased expression of RAB31 mRNA (PMID 27188386)
- [NOG protein co-treated with the compound co-treated with dorsomorphin co-treated with 4-(5-benzo(1,3)dioxol-5-yl-4-pyridin-2-yl-1H-imidazol-2-yl)benzamide] results in increased expression of RAB6A mRNA (PMID 27188386)
- [NOG protein co-treated with the compound co-treated with dorsomorphin co-treated with 4-(5-benzo(1,3)dioxol-5-yl-4-pyridin-2-yl-1H-imidazol-2-yl)benzamide] results in increased expression of RAB7A mRNA (PMID 27188386)
- [NOG protein co-treated with the compound co-treated with dorsomorphin co-treated with 4-(5-benzo(1,3)dioxol-5-yl-4-pyridin-2-yl-1H-imidazol-2-yl)benzamide] results in increased expression of RABGGTB mRNA (PMID 27188386)
- [NOG protein co-treated with the compound co-treated with dorsomorphin co-treated with 4-(5-benzo(1,3)dioxol-5-yl-4-pyridin-2-yl-1H-imidazol-2-yl)benzamide] results in increased expression of RAD51C mRNA (PMID 27188386)
- [NOG protein co-treated with the compound co-treated with dorsomorphin co-treated with 4-(5-benzo(1,3)dioxol-5-yl-4-pyridin-2-yl-1H-imidazol-2-yl)benzamide] results in increased expression of RAMP1 mRNA (PMID 27188386)
- [NOG protein co-treated with the compound co-treated with dorsomorphin co-treated with 4-(5-benzo(1,3)dioxol-5-yl-4-pyridin-2-yl-1H-imidazol-2-yl)benzamide] results in increased expression of RAP2B mRNA (PMID 27188386)
- [NOG protein co-treated with the compound co-treated with dorsomorphin co-treated with 4-(5-benzo(1,3)dioxol-5-yl-4-pyridin-2-yl-1H-imidazol-2-yl)benzamide] results in increased expression of RARB mRNA (PMID 27188386)
- [NOG protein co-treated with the compound co-treated with dorsomorphin co-treated with 4-(5-benzo(1,3)dioxol-5-yl-4-pyridin-2-yl-1H-imidazol-2-yl)benzamide] results in increased expression of RASEF mRNA (PMID 27188386)
- [NOG protein co-treated with the compound co-treated with dorsomorphin co-treated with 4-(5-benzo(1,3)dioxol-5-yl-4-pyridin-2-yl-1H-imidazol-2-yl)benzamide] results in increased expression of RASGRF2 mRNA (PMID 27188386)
- [NOG protein co-treated with the compound co-treated with dorsomorphin co-treated with 4-(5-benzo(1,3)dioxol-5-yl-4-pyridin-2-yl-1H-imidazol-2-yl)benzamide] results in increased expression of RASGRP2 mRNA (PMID 27188386)
- [NOG protein co-treated with the compound co-treated with dorsomorphin co-treated with 4-(5-benzo(1,3)dioxol-5-yl-4-pyridin-2-yl-1H-imidazol-2-yl)benzamide] results in increased expression of RASL11B mRNA (PMID 27188386)
- [NOG protein co-treated with the compound co-treated with dorsomorphin co-treated with 4-(5-benzo(1,3)dioxol-5-yl-4-pyridin-2-yl-1H-imidazol-2-yl)benzamide] results in increased expression of RASSF6 mRNA (PMID 27188386)
- [NOG protein co-treated with the compound co-treated with dorsomorphin co-treated with 4-(5-benzo(1,3)dioxol-5-yl-4-pyridin-2-yl-1H-imidazol-2-yl)benzamide] results in increased expression of RBFA mRNA (PMID 27188386)
- [NOG protein co-treated with the compound co-treated with dorsomorphin co-treated with 4-(5-benzo(1,3)dioxol-5-yl-4-pyridin-2-yl-1H-imidazol-2-yl)benzamide] results in increased expression of RBFOX1 mRNA (PMID 27188386)
- [NOG protein co-treated with the compound co-treated with dorsomorphin co-treated with 4-(5-benzo(1,3)dioxol-5-yl-4-pyridin-2-yl-1H-imidazol-2-yl)benzamide] results in increased expression of RBM20 mRNA (PMID 27188386)
- [NOG protein co-treated with the compound co-treated with dorsomorphin co-treated with 4-(5-benzo(1,3)dioxol-5-yl-4-pyridin-2-yl-1H-imidazol-2-yl)benzamide] results in increased expression of RBM43 mRNA (PMID 27188386)
- [NOG protein co-treated with the compound co-treated with dorsomorphin co-treated with 4-(5-benzo(1,3)dioxol-5-yl-4-pyridin-2-yl-1H-imidazol-2-yl)benzamide] results in increased expression of RBM47 mRNA (PMID 27188386)
- [NOG protein co-treated with the compound co-treated with dorsomorphin co-treated with 4-(5-benzo(1,3)dioxol-5-yl-4-pyridin-2-yl-1H-imidazol-2-yl)benzamide] results in increased expression of RBMS3 mRNA (PMID 27188386)
- [NOG protein co-treated with the compound co-treated with dorsomorphin co-treated with 4-(5-benzo(1,3)dioxol-5-yl-4-pyridin-2-yl-1H-imidazol-2-yl)benzamide] results in increased expression of RBP1 mRNA (PMID 27188386)
- [NOG protein co-treated with the compound co-treated with dorsomorphin co-treated with 4-(5-benzo(1,3)dioxol-5-yl-4-pyridin-2-yl-1H-imidazol-2-yl)benzamide] results in increased expression of RCAN1 mRNA (PMID 27188386)
- [NOG protein co-treated with the compound co-treated with dorsomorphin co-treated with 4-(5-benzo(1,3)dioxol-5-yl-4-pyridin-2-yl-1H-imidazol-2-yl)benzamide] results in increased expression of RDH10 mRNA (PMID 27188386)
- [NOG protein co-treated with the compound co-treated with dorsomorphin co-treated with 4-(5-benzo(1,3)dioxol-5-yl-4-pyridin-2-yl-1H-imidazol-2-yl)benzamide] results in increased expression of REEP5 mRNA (PMID 27188386)
- [NOG protein co-treated with the compound co-treated with dorsomorphin co-treated with 4-(5-benzo(1,3)dioxol-5-yl-4-pyridin-2-yl-1H-imidazol-2-yl)benzamide] results in increased expression of RELN mRNA (PMID 27188386)
- [NOG protein co-treated with the compound co-treated with dorsomorphin co-treated with 4-(5-benzo(1,3)dioxol-5-yl-4-pyridin-2-yl-1H-imidazol-2-yl)benzamide] results in increased expression of RETREG1 mRNA (PMID 27188386)
- [NOG protein co-treated with the compound co-treated with dorsomorphin co-treated with 4-(5-benzo(1,3)dioxol-5-yl-4-pyridin-2-yl-1H-imidazol-2-yl)benzamide] results in increased expression of REV1 mRNA (PMID 27188386)
- [NOG protein co-treated with the compound co-treated with dorsomorphin co-treated with 4-(5-benzo(1,3)dioxol-5-yl-4-pyridin-2-yl-1H-imidazol-2-yl)benzamide] results in increased expression of REV3L mRNA (PMID 27188386)
- [NOG protein co-treated with the compound co-treated with dorsomorphin co-treated with 4-(5-benzo(1,3)dioxol-5-yl-4-pyridin-2-yl-1H-imidazol-2-yl)benzamide] results in increased expression of REXO2 mRNA (PMID 27188386)
- [NOG protein co-treated with the compound co-treated with dorsomorphin co-treated with 4-(5-benzo(1,3)dioxol-5-yl-4-pyridin-2-yl-1H-imidazol-2-yl)benzamide] results in increased expression of RFK mRNA (PMID 27188386)
- [NOG protein co-treated with the compound co-treated with dorsomorphin co-treated with 4-(5-benzo(1,3)dioxol-5-yl-4-pyridin-2-yl-1H-imidazol-2-yl)benzamide] results in increased expression of RFTN1 mRNA (PMID 27188386)
- [NOG protein co-treated with the compound co-treated with dorsomorphin co-treated with 4-(5-benzo(1,3)dioxol-5-yl-4-pyridin-2-yl-1H-imidazol-2-yl)benzamide] results in increased expression of RGCC mRNA (PMID 27188386)
- [NOG protein co-treated with the compound co-treated with dorsomorphin co-treated with 4-(5-benzo(1,3)dioxol-5-yl-4-pyridin-2-yl-1H-imidazol-2-yl)benzamide] results in increased expression of RGL3 mRNA (PMID 27188386)
- [NOG protein co-treated with the compound co-treated with dorsomorphin co-treated with 4-(5-benzo(1,3)dioxol-5-yl-4-pyridin-2-yl-1H-imidazol-2-yl)benzamide] results in increased expression of RGS20 mRNA (PMID 27188386)
- [NOG protein co-treated with the compound co-treated with dorsomorphin co-treated with 4-(5-benzo(1,3)dioxol-5-yl-4-pyridin-2-yl-1H-imidazol-2-yl)benzamide] results in increased expression of RGS5 mRNA (PMID 27188386)
- [NOG protein co-treated with the compound co-treated with dorsomorphin co-treated with 4-(5-benzo(1,3)dioxol-5-yl-4-pyridin-2-yl-1H-imidazol-2-yl)benzamide] results in increased expression of RGS7 mRNA (PMID 27188386)
- [NOG protein co-treated with the compound co-treated with dorsomorphin co-treated with 4-(5-benzo(1,3)dioxol-5-yl-4-pyridin-2-yl-1H-imidazol-2-yl)benzamide] results in increased expression of RGS9 mRNA (PMID 27188386)
- [NOG protein co-treated with the compound co-treated with dorsomorphin co-treated with 4-(5-benzo(1,3)dioxol-5-yl-4-pyridin-2-yl-1H-imidazol-2-yl)benzamide] results in increased expression of RHBDF1 mRNA (PMID 27188386)
- [NOG protein co-treated with the compound co-treated with dorsomorphin co-treated with 4-(5-benzo(1,3)dioxol-5-yl-4-pyridin-2-yl-1H-imidazol-2-yl)benzamide] results in increased expression of RHOB mRNA (PMID 27188386)
- [NOG protein co-treated with the compound co-treated with dorsomorphin co-treated with 4-(5-benzo(1,3)dioxol-5-yl-4-pyridin-2-yl-1H-imidazol-2-yl)benzamide] results in increased expression of RHOBTB3 mRNA (PMID 27188386)
- [NOG protein co-treated with the compound co-treated with dorsomorphin co-treated with 4-(5-benzo(1,3)dioxol-5-yl-4-pyridin-2-yl-1H-imidazol-2-yl)benzamide] results in increased expression of RHOC mRNA (PMID 27188386)
- [NOG protein co-treated with the compound co-treated with dorsomorphin co-treated with 4-(5-benzo(1,3)dioxol-5-yl-4-pyridin-2-yl-1H-imidazol-2-yl)benzamide] results in increased expression of RHOJ mRNA (PMID 27188386)
- [NOG protein co-treated with the compound co-treated with dorsomorphin co-treated with 4-(5-benzo(1,3)dioxol-5-yl-4-pyridin-2-yl-1H-imidazol-2-yl)benzamide] results in increased expression of RHOQ mRNA (PMID 27188386)
- [NOG protein co-treated with the compound co-treated with dorsomorphin co-treated with 4-(5-benzo(1,3)dioxol-5-yl-4-pyridin-2-yl-1H-imidazol-2-yl)benzamide] results in increased expression of RIOX2 mRNA (PMID 27188386)
- [NOG protein co-treated with the compound co-treated with dorsomorphin co-treated with 4-(5-benzo(1,3)dioxol-5-yl-4-pyridin-2-yl-1H-imidazol-2-yl)benzamide] results in increased expression of RIPOR2 mRNA (PMID 27188386)
- [NOG protein co-treated with the compound co-treated with dorsomorphin co-treated with 4-(5-benzo(1,3)dioxol-5-yl-4-pyridin-2-yl-1H-imidazol-2-yl)benzamide] results in increased expression of RLIG1 mRNA (PMID 27188386)
- [NOG protein co-treated with the compound co-treated with dorsomorphin co-treated with 4-(5-benzo(1,3)dioxol-5-yl-4-pyridin-2-yl-1H-imidazol-2-yl)benzamide] results in increased expression of RNASE1 mRNA (PMID 27188386)
- [NOG protein co-treated with the compound co-treated with dorsomorphin co-treated with 4-(5-benzo(1,3)dioxol-5-yl-4-pyridin-2-yl-1H-imidazol-2-yl)benzamide] results in increased expression of RND3 mRNA (PMID 27188386)
- [NOG protein co-treated with the compound co-treated with dorsomorphin co-treated with 4-(5-benzo(1,3)dioxol-5-yl-4-pyridin-2-yl-1H-imidazol-2-yl)benzamide] results in increased expression of RNF128 mRNA (PMID 27188386)
- [NOG protein co-treated with the compound co-treated with dorsomorphin co-treated with 4-(5-benzo(1,3)dioxol-5-yl-4-pyridin-2-yl-1H-imidazol-2-yl)benzamide] results in increased expression of RNF144B mRNA (PMID 27188386)
- [NOG protein co-treated with the compound co-treated with dorsomorphin co-treated with 4-(5-benzo(1,3)dioxol-5-yl-4-pyridin-2-yl-1H-imidazol-2-yl)benzamide] results in increased expression of RNF217 mRNA (PMID 27188386)
- [NOG protein co-treated with the compound co-treated with dorsomorphin co-treated with 4-(5-benzo(1,3)dioxol-5-yl-4-pyridin-2-yl-1H-imidazol-2-yl)benzamide] results in increased expression of RNF43 mRNA (PMID 27188386)
- [NOG protein co-treated with the compound co-treated with dorsomorphin co-treated with 4-(5-benzo(1,3)dioxol-5-yl-4-pyridin-2-yl-1H-imidazol-2-yl)benzamide] results in increased expression of RNFT1 mRNA (PMID 27188386)
- [NOG protein co-treated with the compound co-treated with dorsomorphin co-treated with 4-(5-benzo(1,3)dioxol-5-yl-4-pyridin-2-yl-1H-imidazol-2-yl)benzamide] results in increased expression of RPL27A mRNA (PMID 27188386)
- [NOG protein co-treated with the compound co-treated with dorsomorphin co-treated with 4-(5-benzo(1,3)dioxol-5-yl-4-pyridin-2-yl-1H-imidazol-2-yl)benzamide] results in increased expression of RPRM mRNA (PMID 27188386)

Compound: Phenylmercuric Acetate (MeSH D010662)
